MNXR137256: Glycine dehydrogenase [decarboxylating], mitochondrial

Reaction: (R)-lipoamide (MNXM1024) + glycine (MNXM29) = CO2 (MNXM13) + S Aminomethyldihydrolipoylprotein (MNXM740461)
Not balanced or not checked.

The same reaction in each source database:
- ModelSEED rxn12978 (Glycine dehydrogenase [decarboxylating], mitochondrial; GCV2; Glycine dehydrogenase [decarboxylating]): Glycine + Lipoamide = CO2 + S-Aminomethyldihydrolipoylprotein
